Type: complex
Organism: Homo sapiens

Curated causal relations that act on it:
MLLT10 (Protein AF-10) is a component of [this complex].
  Evidence (PMID 11423977; Homo sapiens): Based on these results, a model is proposed in which the syt and af10 proteins act in concert as bipartite transcription factors

SS18 (Protein SSXT) is a component of [this complex].
  Evidence (PMID 11423977; Homo sapiens, leukemia cell): Based on these results, a model is proposed in which the syt and af10 proteins act in concert as bipartite transcription factors

Regulated entity: SS18/MLLT10
Identifier: SIGNOR-C75
Members: MLLT10, SS18